Pathway figure: Transcription Factors with Targeting Potential in Gliomas
Paper: Transcription Factors with Targeting Potential in Gliomas. Angeliki-Ioanna Giannopoulou, et al. Int J Mol Sci. 2022 Apr;23(7):3720. PMC8998804, F1
Automatic matches of the figure's words to Homo sapiens gene names (unchecked): TF, EGFR, SMO, FOXM1, 140821, STAT3, POR
Automatic matches of the figure's words to Mus musculus gene names (unchecked): Egfr, Hif1a, Smo, Foxm1, Stat3, Por

Caption: Oncogenic transcription factors and associated signaling pathways in gliomas. E2F TF is a downstream factor of the EGFR/PI3K/Akt pathway. The Rb tumor suppressor protein (pRb) binds to the E2F1 transcription factor, preventing it from interacting with the cell’s transcriptional machinery. When pRb gets phosphorylated, it detaches from E2F. E2F (along with its binding partner, TFDP) mediates the transactivation of E2F1 target genes, such as STAT3. GLI TF is a downstream effector of the Hedgehog pathway. In the absence of Hh, PTCH acts to prevent high expression and activity of SMO. GLI TFs function in a complex with Kif7 and Sufu, translocate to the nucleus, and induce the expression of target genes such as FoxM1. STAT3 TFs can be activated by several signals, which involve G-protein-coupled (GPCR) and cytokine receptors. Phosphorylated STAT3 homodimers regulate HIF-1α expression. FoxM1 can be activated by STAT3, GLI, HIF-1α, and E2F TFs. This figure was created with the tools provided by BioRender.com, accessed on 22 February 2022.
